butylbenzyl phthalate
Pimephales promelas, Comparative Toxicogenomics Database, MeSH C027561

Butylbenzyl phthalate results in increased expression of mRNA:
- AR, CAT, CYP2K19 (PMID 23220035)

Butylbenzyl phthalate binds to protein:
- ESR1 (PMID 19913605)
